EC 3.5.3.5: formimidoylaspartate deiminase (BRENDA)
Reaction: N-formimidoyl-L-aspartate + H2O = N-formyl-L-aspartate + NH3
Class: Hydrolases > Acting on carbon-nitrogen bonds, other than peptide bonds > In linear amidines
Synonyms: formiminoaspartate deaminase, FIA hydrolase
BRENDA pathways: histidine metabolism
KEGG pathways: Histidine metabolism

Hayaishi, O.; Tabor, H.; Hayaishi, T N-Formimino-L-aspartic acid as an intermediate in the enzymic conversion of imidazoleacetic acid to formylaspartic acid (1957), J. Biol. Chem., 227, 161-180.
Organisms: Pseudomonas sp.
Natural substrates and products: N-formimino-L-aspartic acid + H2O -> N-formylaspartic acid + NH3
Substrates and products: formiminoglutamic acid and formiminoglycine are no substrates
Inhibitors (-): p-chloromercuribenzoate (0.00025 M, 25% inhibition)
Specific activity: 10.8 µmol/min/mg
pH optimum: 9
Names used: FIA hydrolase